estradiol-3-glucuronide
Rattus norvegicus, Comparative Toxicogenomics Database, MeSH C025482

Estradiol-3-glucuronide results in decreased activity of protein:
- Abcb11 (PMID 10869290)
